30S ribosomal protein S14 (rpsN, b3307, UniProt P0AG59)

Organism: Escherichia coli K-12 MG1655
General function: translation
Specific function: Binds 16S rRNA, required for the assembly of 30S particles and may also be responsible for determining the conformation of the 16S rRNA at the A site.

Gene Ontology:
Function: cytosolic small ribosomal subunit; rRNA binding; structural constituent of ribosome; translation